Left side:
- N-(9Z-octadecenoyl) ethanolamine [oleoyl ethanolamide]: CHEBI:71466; formula C20H39NO2, charge 0; SMILES CCCCCCCC/C=C\CCCCCCCC(=O)NCCO
- H2O [water]: CHEBI:15377; formula H2O, charge 0; SMILES O
Right side:
- ethanolamine [ethanolaminium(1+)]: CHEBI:57603; formula C2H8NO, charge 1; SMILES [NH3+]CCO
- (9Z)-octadecenoate [oleate]: CHEBI:30823; formula C18H33O2, charge -1; SMILES CCCCCCCC/C=C\CCCCCCCC(=O)[O-]
Reaction SMILES (left to right): CCCCCCCC/C=C\CCCCCCCC(=O)NCCO.[H]O[H]>>[NH3+]CCO.CCCCCCCC/C=C\CCCCCCCC(=O)[O-]
Status: approved, chemically balanced.

Enzymes curated in Swiss-Prot (6 proteins, 5 organisms):
- Caenorhabditis elegans: faah-1, Fatty acid amide hydrolase 1 (Q17449; physiological direction left-to-right; experimental; PMID:21562563)
- Homo sapiens (Human): FAAH, Fatty-acid amide hydrolase 1 (O00519; physiological direction left-to-right; experimental; PMID:17015445); FAAH2, Fatty-acid amide hydrolase 2 (Q6GMR7; physiological direction left-to-right; experimental; PMID:17015445)
- Mus musculus (Mouse): Faah, Fatty-acid amide hydrolase 1 (O08914; physiological direction left-to-right; experimental; PMID:15533037)
- Rattus norvegicus (Rat): Faah, Fatty-acid amide hydrolase 1 (P97612; physiological direction left-to-right; experimental; PMID:15533037)
- Sus scrofa (Pig): FAAH, Fatty-acid amide hydrolase 1 (Q9TUI8; physiological direction left-to-right; by similarity)

Literature: PMID:17015445, PMID:15533037

These participants make up RHEA:45060: N-(9Z-octadecenoyl) ethanolamine + H2O = ethanolamine + (9Z)-octadecenoate
Gene Ontology function: GO:0047412 N-(long-chain-acyl)ethanolamine deacylase activity
Specific form of: an N-(long-chain fatty acyl)ethanolamine + H2O = a long-chain fatty acid + ethanolamine (RHEA:17505)
